Relations of Homo sapiens IL3 in NCI Pathway Interaction Database, through Pathway Commons
The pairs below are inferred automatically from reactions and complexes. Any citations are for those, not for the pair itself.

IL3 has its expression controlled by POU2F1 [PMID 9047239].